Glucose (part 10 of 16)
Mus musculus, Comparative Toxicogenomics Database, MeSH D005947

- fucoxanthin inhibits the reaction [Glucose results in increased expression of RTP4 mRNA] (PMID 33448797)
- [lard co-treated with Cholesterol, Dietary co-treated with Dietary Sucrose co-treated with Fructose co-treated with Glucose co-treated with Glyphosate] results in increased expression of RTP4 mRNA (PMID 37567420)
- [lard co-treated with Cholesterol, Dietary co-treated with Dietary Sucrose co-treated with Fructose co-treated with Glucose] results in increased expression of RUBCNL mRNA (PMID 37567420)
- 2-(4-morpholinyl)-8-phenyl-4H-1-benzopyran-4-one inhibits the reaction [Calcitriol inhibits the reaction [Glucose results in decreased expression of RUNX2 protein]] (PMID 33450223)
- Calcitriol inhibits the reaction [Glucose results in decreased expression of RUNX2 mRNA] (PMID 33450223)
- Calcitriol inhibits the reaction [Glucose results in decreased expression of RUNX2 protein] (PMID 33450223)
- Sirolimus inhibits the reaction [Calcitriol inhibits the reaction [Glucose results in decreased expression of RUNX2 mRNA]] (PMID 33450223)
- Sirolimus inhibits the reaction [Calcitriol inhibits the reaction [Glucose results in decreased expression of RUNX2 protein]] (PMID 33450223)
- [lard co-treated with Cholesterol, Dietary co-treated with Dietary Sucrose co-treated with Fructose co-treated with Glucose co-treated with Glyphosate] results in increased expression of RUNX3 mRNA (PMID 37567420)
- [lard co-treated with Cholesterol, Dietary co-treated with Dietary Sucrose co-treated with Fructose co-treated with Glucose co-treated with Herbicides] results in decreased expression of S100A14 mRNA (PMID 37567420)
- [lard co-treated with Cholesterol, Dietary co-treated with Dietary Sucrose co-treated with Fructose co-treated with Glucose] results in increased expression of S100A14 mRNA (PMID 37567420)
- [lard co-treated with Cholesterol, Dietary co-treated with Dietary Sucrose co-treated with Fructose co-treated with Glucose] results in increased expression of S100B mRNA (PMID 37567420)
- [lard co-treated with Cholesterol, Dietary co-treated with Dietary Sucrose co-treated with Fructose co-treated with Glucose] results in increased expression of SAA4 mRNA (PMID 37567420)
- [lard co-treated with Cholesterol, Dietary co-treated with Dietary Sucrose co-treated with Fructose co-treated with Glucose] results in increased expression of SAMD15 mRNA (PMID 37567420)
- [lard co-treated with Cholesterol, Dietary co-treated with Dietary Sucrose co-treated with Fructose co-treated with Glucose co-treated with Glyphosate] results in increased expression of SASH3 mRNA (PMID 37567420)
- [lard co-treated with Cholesterol, Dietary co-treated with Dietary Sucrose co-treated with Fructose co-treated with Glucose co-treated with 2,4-Dichlorophenoxyacetic Acid] results in decreased expression of SBSN mRNA (PMID 37567420)
- [lard co-treated with Cholesterol, Dietary co-treated with Dietary Sucrose co-treated with Fructose co-treated with Glucose co-treated with Glyphosate] results in decreased expression of SCAMP4 mRNA (PMID 37567420)
- [lard co-treated with Cholesterol, Dietary co-treated with Dietary Sucrose co-treated with Fructose co-treated with Glucose co-treated with 2,4-Dichlorophenoxyacetic Acid] results in increased expression of SCARNA17 mRNA (PMID 37567420)
- [lard co-treated with Cholesterol, Dietary co-treated with Dietary Sucrose co-treated with Fructose co-treated with Glucose co-treated with Glyphosate] results in increased expression of SCGB2B25-PS mRNA (PMID 37567420)
- [lard co-treated with Cholesterol, Dietary co-treated with Dietary Sucrose co-treated with Fructose co-treated with Glucose] results in decreased expression of SCN4A mRNA (PMID 37567420)
- [imeglimin co-treated with Glucose] results in increased expression of SDF2L1 mRNA (PMID 34588186)
- [lard co-treated with Cholesterol, Dietary co-treated with Dietary Sucrose co-treated with Fructose co-treated with Glucose] results in decreased expression of SEC14L3 mRNA (PMID 37567420)
- [lard co-treated with Cholesterol, Dietary co-treated with Dietary Sucrose co-treated with Fructose co-treated with Glucose] results in decreased expression of SEC14L4 mRNA (PMID 37567420)
- [imeglimin co-treated with Glucose] results in increased expression of SEMA6A mRNA (PMID 34588186)
- [lard co-treated with Cholesterol, Dietary co-treated with Dietary Sucrose co-treated with Fructose co-treated with Glucose] results in increased expression of SERPINA1A mRNA (PMID 37567420)
- [lard co-treated with Cholesterol, Dietary co-treated with Dietary Sucrose co-treated with Fructose co-treated with Glucose co-treated with Glyphosate] results in increased expression of SERPINA3F mRNA (PMID 37567420)
- [lard co-treated with Cholesterol, Dietary co-treated with Dietary Sucrose co-treated with Fructose co-treated with Glucose] results in increased expression of SERPINA3N mRNA (PMID 37567420)
- [lard co-treated with Cholesterol, Dietary co-treated with Dietary Sucrose co-treated with Fructose co-treated with Glucose co-treated with Herbicides] results in decreased expression of SERPINC1 mRNA (PMID 37567420)
- [lard co-treated with Cholesterol, Dietary co-treated with Dietary Sucrose co-treated with Fructose co-treated with Glucose] results in increased expression of SERPINC1 mRNA (PMID 37567420)
- [lard co-treated with Cholesterol, Dietary co-treated with Dietary Sucrose co-treated with Fructose co-treated with Glucose] results in increased expression of SERPINF1 mRNA (PMID 37567420)
- [lard co-treated with Cholesterol, Dietary co-treated with Dietary Sucrose co-treated with Fructose co-treated with Glucose] results in increased expression of SFRP2 mRNA (PMID 37567420)
- [lard co-treated with Cholesterol, Dietary co-treated with Dietary Sucrose co-treated with Fructose co-treated with Glucose co-treated with Herbicides] results in increased expression of SHC3 mRNA (PMID 37567420)
- [lard co-treated with Cholesterol, Dietary co-treated with Dietary Sucrose co-treated with Fructose co-treated with Glucose] results in decreased expression of SHC3 mRNA (PMID 37567420)
- fucoxanthin inhibits the reaction [Glucose results in increased expression of SHC4 mRNA] (PMID 33448797)
- [lard co-treated with Cholesterol, Dietary co-treated with Dietary Sucrose co-treated with Fructose co-treated with Glucose] results in increased expression of SHCBP1L mRNA (PMID 37567420)
- [Oxygen deficiency co-treated with Glucose deficiency] results in increased expression of and results in increased secretion of SHH protein (PMID 27481074)
- [Oxygen deficiency co-treated with Glucose deficiency] results in increased expression of SHH mRNA (PMID 27481074)
- polydatin promotes the reaction [[Oxygen deficiency co-treated with Glucose deficiency] results in increased expression of and results in increased secretion of SHH protein] (PMID 27481074)
- SHH protein affects the reaction [[Oxygen deficiency co-treated with Glucose deficiency] results in increased expression of SMO protein] (PMID 27481074)
- [lard co-treated with Cholesterol, Dietary co-treated with Dietary Sucrose co-treated with Fructose co-treated with Glucose] results in increased expression of SHISAL1 mRNA (PMID 37567420)
- [lard co-treated with Cholesterol, Dietary co-treated with Dietary Sucrose co-treated with Fructose co-treated with Glucose] results in increased expression of SIGLEC1 mRNA (PMID 37567420)
- [lard co-treated with Cholesterol, Dietary co-treated with Dietary Sucrose co-treated with Fructose co-treated with Glucose co-treated with 2,4-Dichlorophenoxyacetic Acid] results in decreased expression of SIK1 mRNA (PMID 37567420)
- [6-chloro-2,3,4,9-tetrahydro-1H-carbazole-1-carboxamide results in decreased activity of SIRT1 protein] which results in increased susceptibility to Glucose (PMID 20370652)
- AICA ribonucleotide inhibits the reaction [Glucose results in decreased expression of SIRT1 protein] (PMID 23090186)
- icariin promotes the reaction [[Oxygen deficiency co-treated with Glucose deficiency] results in increased expression of SIRT1 mRNA] (PMID 19303870)
- icariin promotes the reaction [[Oxygen deficiency co-treated with Glucose deficiency] results in increased expression of SIRT1 protein] (PMID 19303870)
- Metformin inhibits the reaction [Glucose results in decreased expression of SIRT1 protein] (PMID 23090186)
- [Oxygen deficiency co-treated with Glucose deficiency] results in increased expression of SIRT1 mRNA (PMID 19303870)
- [Oxygen deficiency co-treated with Glucose deficiency] results in increased expression of SIRT1 protein (PMID 19303870)
- Resveratrol inhibits the reaction [Glucose results in decreased expression of SIRT1 protein] (PMID 23090186)
- [Resveratrol results in increased localization of and results in increased activity of SIRT1 protein] which results in decreased susceptibility to Glucose (PMID 20370652)
- SB 203580 inhibits the reaction [icariin promotes the reaction [[Oxygen deficiency co-treated with Glucose deficiency] results in increased expression of SIRT1 mRNA]] (PMID 19303870)
- SB 203580 inhibits the reaction [icariin promotes the reaction [[Oxygen deficiency co-treated with Glucose deficiency] results in increased expression of SIRT1 protein]] (PMID 19303870)
- SIRT1 protein affects the abundance of Glucose (PMID 18849969)
- SIRT1 protein results in decreased susceptibility to Glucose (PMID 20370652)
- [sirtinol results in decreased activity of SIRT1 protein] which results in decreased susceptibility to Glucose (PMID 20370652)
- [Oxygen deficiency co-treated with Glucose deficiency] results in increased expression of SIRT7 mRNA (PMID 28675767)
- [Oxygen deficiency co-treated with Glucose deficiency] results in increased expression of SIRT7 protein (PMID 28675767)
- SIRT7 protein inhibits the reaction [[Oxygen deficiency co-treated with Glucose deficiency] results in increased expression of TRP53 protein] (PMID 28675767)
- SIRT7 protein inhibits the reaction [[Oxygen deficiency co-treated with Glucose deficiency] results in increased expression of TRP53 protein modified form] (PMID 28675767)
- [lard co-treated with Cholesterol, Dietary co-treated with Dietary Sucrose co-treated with Fructose co-treated with Glucose] results in decreased expression of SIT1 mRNA (PMID 37567420)
- [lard co-treated with Cholesterol, Dietary co-treated with Dietary Sucrose co-treated with Fructose co-treated with Glucose] results in decreased expression of SLAMF1 mRNA (PMID 37567420)
- [lard co-treated with Cholesterol, Dietary co-treated with Dietary Sucrose co-treated with Fructose co-treated with Glucose co-treated with Glyphosate] results in increased expression of SLAMF8 mRNA (PMID 37567420)
- [lard co-treated with Cholesterol, Dietary co-treated with Dietary Sucrose co-treated with Fructose co-treated with Glucose] results in increased expression of SLC16A14 mRNA (PMID 37567420)
- fucoxanthin inhibits the reaction [Glucose results in decreased expression of SLC16A5 mRNA] (PMID 33448797)
- [lard co-treated with Cholesterol, Dietary co-treated with Dietary Sucrose co-treated with Fructose co-treated with Glucose] results in decreased expression of SLC17A2 mRNA (PMID 37567420)
- [lard co-treated with Cholesterol, Dietary co-treated with Dietary Sucrose co-treated with Fructose co-treated with Glucose co-treated with Herbicides] results in increased expression of SLC17A8 mRNA (PMID 37567420)
- [lard co-treated with Cholesterol, Dietary co-treated with Dietary Sucrose co-treated with Fructose co-treated with Glucose] results in decreased expression of SLC17A8 mRNA (PMID 37567420)
- fucoxanthin inhibits the reaction [Glucose results in decreased expression of SLC18A2 mRNA] (PMID 33448797)
- [lard co-treated with Cholesterol, Dietary co-treated with Dietary Sucrose co-treated with Fructose co-treated with Glucose] results in decreased expression of SLC22A19 mRNA (PMID 37567420)
- [lard co-treated with Cholesterol, Dietary co-treated with Dietary Sucrose co-treated with Fructose co-treated with Glucose] results in decreased expression of SLC22A26 mRNA (PMID 37567420)
- [lard co-treated with Cholesterol, Dietary co-treated with Dietary Sucrose co-treated with Fructose co-treated with Glucose co-treated with 2,4-Dichlorophenoxyacetic Acid] results in decreased expression of SLC22A3 mRNA (PMID 37567420)
- [lard co-treated with Cholesterol, Dietary co-treated with Dietary Sucrose co-treated with Fructose co-treated with Glucose] results in decreased expression of SLC22A7 mRNA (PMID 37567420)
- [lard co-treated with Cholesterol, Dietary co-treated with Dietary Sucrose co-treated with Fructose co-treated with Glucose co-treated with 2,4-Dichlorophenoxyacetic Acid] results in decreased expression of SLC26A3 mRNA (PMID 37567420)
- [lard co-treated with Cholesterol, Dietary co-treated with Dietary Sucrose co-treated with Fructose co-treated with Glucose] results in increased expression of SLC26A6 mRNA (PMID 37567420)
- [2-butenal co-treated with Glucose deficiency] results in decreased activity of SLC2A1 protein (PMID 20955755)
- [3-phenylpropanol-1 co-treated with Glucose deficiency] results in decreased activity of SLC2A1 protein (PMID 20955755)
- [benzaldehyde co-treated with Glucose deficiency] results in decreased activity of SLC2A1 protein (PMID 20955755)
- [bromopyruvate results in decreased expression of SLC2A1 protein] which results in decreased uptake of Glucose (PMID 28433571)
- [cinnamaldehyde co-treated with Glucose deficiency] results in decreased activity of SLC2A1 protein (PMID 20955755)
- [cinnamyl alcohol co-treated with Glucose deficiency] results in decreased activity of SLC2A1 protein (PMID 20955755)
- Cysteine inhibits the reaction [[cinnamaldehyde co-treated with Glucose deficiency] results in decreased activity of SLC2A1 protein] (PMID 20955755)
- Mercaptoethanol inhibits the reaction [[cinnamaldehyde co-treated with Glucose deficiency] results in decreased activity of SLC2A1 protein] (PMID 20955755)
- oxophenylarsine inhibits the reaction [Glucose deficiency results in increased activity of SLC2A1 protein] (PMID 19686715)
- [Progesterone results in increased expression of SLC2A1 protein] which results in increased uptake of Glucose (PMID 18948400)
- [propionaldehyde co-treated with Glucose deficiency] results in decreased activity of SLC2A1 protein (PMID 20955755)
- [Troglitazone results in increased expression of SLC2A1 mRNA] which results in increased uptake of Glucose (PMID 8895337)
- [Troglitazone results in increased expression of SLC2A1 protein] which results in increased uptake of Glucose (PMID 8895337)
- [copper bis(3,5-diisopropylsalicylate) co-treated with Glucose] results in increased expression of SLC2A2 protein (PMID 23795780)
- [ebselen co-treated with Glucose] results in increased expression of SLC2A2 protein (PMID 23795780)
- Glucose inhibits the reaction [Alloxan results in decreased expression of SLC2A2 mRNA] (PMID 12137914)
- Glucose results in increased expression of and affects the localization of SLC2A2 protein (PMID 12937289)
- [Sodium Selenite co-treated with Glucose] results in increased expression of SLC2A2 protein (PMID 23795780)
- [3,3',4,5'-tetrahydroxystilbene results in increased localization of SLC2A4 protein] which results in increased uptake of Glucose (PMID 22579688)
- Glucosamine inhibits the reaction [SLC2A4 protein results in increased uptake of Glucose] (PMID 19373748)
- [Glucose co-treated with picolinic acid] affects the localization of SLC2A4 protein (PMID 16870493)
- Glucose inhibits the reaction [SLC2A4 protein results in increased uptake of Glucosamine] (PMID 19373748)
- mangiferin promotes the reaction [SLC2A4 protein results in increased uptake of Glucose] (PMID 19477051)
- Plant Extracts promotes the reaction [SLC2A4 protein results in increased uptake of Glucose] (PMID 19477051)
- SLC2A4 protein results in increased uptake of Glucose (PMID 19373748, 19477051)
- [lard co-treated with Cholesterol, Dietary co-treated with Dietary Sucrose co-treated with Fructose co-treated with Glucose co-treated with Glyphosate] results in decreased expression of SLC38A11 mRNA (PMID 37567420)
- [lard co-treated with Cholesterol, Dietary co-treated with Dietary Sucrose co-treated with Fructose co-treated with Glucose] results in decreased expression of SLC38A4 mRNA (PMID 37567420)
- [lard co-treated with Cholesterol, Dietary co-treated with Dietary Sucrose co-treated with Fructose co-treated with Glucose] results in decreased expression of SLC47A2 mRNA (PMID 37567420)
- [gentamicin C results in decreased expression of SLC5A1 protein] which results in decreased uptake of Glucose (PMID 12927799)
- [Phlorhizin results in decreased activity of SLC5A1 protein] which results in decreased uptake of Glucose (PMID 12927799)
- [lard co-treated with Cholesterol, Dietary co-treated with Dietary Sucrose co-treated with Fructose co-treated with Glucose] results in increased expression of SLC5A10 mRNA (PMID 37567420)
- [lard co-treated with Cholesterol, Dietary co-treated with Dietary Sucrose co-treated with Fructose co-treated with Glucose] results in decreased expression of SLC5A4A mRNA (PMID 37567420)
- [lard co-treated with Cholesterol, Dietary co-treated with Dietary Sucrose co-treated with Fructose co-treated with Glucose] results in increased expression of SLC5A7 mRNA (PMID 37567420)
- fucoxanthin inhibits the reaction [Glucose results in increased expression of SLC6A18 mRNA] (PMID 33448797)
- [lard co-treated with Cholesterol, Dietary co-treated with Dietary Sucrose co-treated with Fructose co-treated with Glucose] results in increased expression of SLC6A7 mRNA (PMID 37567420)
- [lard co-treated with Cholesterol, Dietary co-treated with Dietary Sucrose co-treated with Fructose co-treated with Glucose] results in increased expression of SLC7A10 mRNA (PMID 37567420)
- [lard co-treated with Cholesterol, Dietary co-treated with Dietary Sucrose co-treated with Fructose co-treated with Glucose] results in increased expression of SLC7A12 mRNA (PMID 37567420)
- [lard co-treated with Cholesterol, Dietary co-treated with Dietary Sucrose co-treated with Fructose co-treated with Glucose] results in decreased expression of SLCO1A1 mRNA (PMID 37567420)
- [lard co-treated with Cholesterol, Dietary co-treated with Dietary Sucrose co-treated with Fructose co-treated with Glucose co-treated with Glyphosate] results in increased expression of SLFN9 mRNA (PMID 37567420)
- [lard co-treated with Cholesterol, Dietary co-treated with Dietary Sucrose co-treated with Fructose co-treated with Glucose] results in decreased expression of SLFNL1 mRNA (PMID 37567420)
- [lard co-treated with Cholesterol, Dietary co-treated with Dietary Sucrose co-treated with Fructose co-treated with Glucose] results in decreased expression of SLITRK6 mRNA (PMID 37567420)
- [Oxygen deficiency co-treated with Glucose deficiency] results in increased expression of SMARCA4 mRNA (PMID 29457851)
- [Oxygen deficiency co-treated with Glucose deficiency] results in increased expression of SMARCA4 protein (PMID 29457851)
- 2-(4-morpholinyl)-8-phenyl-4H-1-benzopyran-4-one inhibits the reaction [SMARCA4A protein inhibits the reaction [Glucose results in increased expression of TGFB1 mRNA]] (PMID 33270355)
- SMARCA4A protein inhibits the reaction [Glucose results in increased expression of TGFB1 mRNA] (PMID 33270355)
- [lard co-treated with Cholesterol, Dietary co-treated with Dietary Sucrose co-treated with Fructose co-treated with Glucose co-treated with 2,4-Dichlorophenoxyacetic Acid] results in increased expression of SMGC mRNA (PMID 37567420)
- [lard co-treated with Cholesterol, Dietary co-treated with Dietary Sucrose co-treated with Fructose co-treated with Glucose] results in decreased expression of SMGC mRNA (PMID 37567420)
- cyclopamine inhibits the reaction [[Oxygen deficiency co-treated with Glucose deficiency] results in increased expression of SMO protein] (PMID 27481074)
- [Oxygen deficiency co-treated with Glucose deficiency] results in increased expression of SMO protein (PMID 27481074)
- [lard co-treated with Cholesterol, Dietary co-treated with Dietary Sucrose co-treated with Fructose co-treated with Glucose] results in decreased expression of SNAI3 mRNA (PMID 37567420)
- SNHG1 affects the reaction [Glucose results in increased expression of TNF mRNA] (PMID 36243327)
- SNHG1 affects the reaction [Glucose results in increased expression of TNF protein] (PMID 36243327)
- [lard co-treated with Cholesterol, Dietary co-treated with Dietary Sucrose co-treated with Fructose co-treated with Glucose] results in increased expression of SNHG7OS mRNA (PMID 37567420)
- [lard co-treated with Cholesterol, Dietary co-treated with Dietary Sucrose co-treated with Fructose co-treated with Glucose co-treated with Herbicides] results in increased expression of SNORD49A mRNA (PMID 37567420)
- [lard co-treated with Cholesterol, Dietary co-treated with Dietary Sucrose co-treated with Fructose co-treated with Glucose] results in decreased expression of SOCS2 mRNA (PMID 37567420)
- Resveratrol inhibits the reaction [Glucose results in decreased expression of SOD1 protein] (PMID 23090186)
- [[Oxygen deficiency co-treated with Glucose deficiency] co-treated with Oxygen] results in decreased expression of SOD2 protein (PMID 21940958)
- pimagedine inhibits the reaction [Glucose results in decreased expression of SOD2 protein] (PMID 18483403)
- Resveratrol inhibits the reaction [Glucose results in decreased expression of SOD2 protein] (PMID 23090186)
- [lard co-treated with Cholesterol, Dietary co-treated with Dietary Sucrose co-treated with Fructose co-treated with Glucose co-treated with Herbicides] results in increased expression of SORCS1 mRNA (PMID 37567420)
- [lard co-treated with Cholesterol, Dietary co-treated with Dietary Sucrose co-treated with Fructose co-treated with Glucose] results in decreased expression of SORCS1 mRNA (PMID 37567420)
- [lard co-treated with Cholesterol, Dietary co-treated with Dietary Sucrose co-treated with Fructose co-treated with Glucose] results in decreased expression of SOX2OT mRNA (PMID 37567420)
- [lard co-treated with Cholesterol, Dietary co-treated with Dietary Sucrose co-treated with Fructose co-treated with Glucose] results in increased expression of SOX9 mRNA (PMID 37567420)
- [lard co-treated with Cholesterol, Dietary co-treated with Dietary Sucrose co-treated with Fructose co-treated with Glucose co-treated with Herbicides] results in decreased expression of SP7 mRNA (PMID 37567420)
- [lard co-treated with Cholesterol, Dietary co-treated with Dietary Sucrose co-treated with Fructose co-treated with Glucose co-treated with Glyphosate] results in decreased expression of SPACA9 mRNA (PMID 37567420)
- [lard co-treated with Cholesterol, Dietary co-treated with Dietary Sucrose co-treated with Fructose co-treated with Glucose co-treated with Herbicides] results in decreased expression of SPATA20 mRNA (PMID 37567420)
- [lard co-treated with Cholesterol, Dietary co-treated with Dietary Sucrose co-treated with Fructose co-treated with Glucose] results in increased expression of SPATA20 mRNA (PMID 37567420)
- [lard co-treated with Cholesterol, Dietary co-treated with Dietary Sucrose co-treated with Fructose co-treated with Glucose] results in increased expression of SPIB mRNA (PMID 37567420)
- [lard co-treated with Cholesterol, Dietary co-treated with Dietary Sucrose co-treated with Fructose co-treated with Glucose co-treated with Herbicides] results in increased expression of SPMIP7 mRNA (PMID 37567420)
- [lard co-treated with Cholesterol, Dietary co-treated with Dietary Sucrose co-treated with Fructose co-treated with Glucose co-treated with 2,4-Dichlorophenoxyacetic Acid] results in decreased expression of SPP1 mRNA (PMID 37567420)
- [lard co-treated with Cholesterol, Dietary co-treated with Dietary Sucrose co-treated with Fructose co-treated with Glucose] results in increased expression of SPP1 mRNA (PMID 37567420)
- [lard co-treated with Cholesterol, Dietary co-treated with Dietary Sucrose co-treated with Fructose co-treated with Glucose] results in increased expression of SPRR2A3 mRNA (PMID 37567420)
- [lard co-treated with Cholesterol, Dietary co-treated with Dietary Sucrose co-treated with Fructose co-treated with Glucose co-treated with 2,4-Dichlorophenoxyacetic Acid] results in increased expression of SPTA1 mRNA (PMID 37567420)
- [lard co-treated with Cholesterol, Dietary co-treated with Dietary Sucrose co-treated with Fructose co-treated with Glucose co-treated with Glyphosate] results in decreased expression of SPTLC3 mRNA (PMID 37567420)
- HU 308 inhibits the reaction [Glucose results in increased expression of SQSTM1 protein] (PMID 30459625)
- Eucalyptol inhibits the reaction [Glucose results in decreased expression of SRC protein] (PMID 31483951)
- [Resveratrol co-treated with Glucose] results in decreased expression of SRC mRNA (PMID 24659233)
- [Resveratrol co-treated with Glucose] results in decreased expression of SRC protein (PMID 24659233)
- [Resveratrol co-treated with Glucose] results in decreased expression of SRC protein modified form (PMID 24659233)
- SRC protein promotes the reaction [Tetrachlorodibenzodioxin results in decreased uptake of Glucose] (PMID 11990355)
- Resveratrol inhibits the reaction [Glucose results in increased expression of SREBF1 protein] (PMID 23090186)
- [lard co-treated with Cholesterol, Dietary co-treated with Dietary Sucrose co-treated with Fructose co-treated with Glucose] results in increased expression of STAC2 mRNA (PMID 37567420)
- [lard co-treated with Cholesterol, Dietary co-treated with Dietary Sucrose co-treated with Fructose co-treated with Glucose co-treated with Glyphosate] results in increased expression of STAT1 mRNA (PMID 37567420)
- [[Oxygen deficiency co-treated with Glucose deficiency] co-treated with Oxygen] results in decreased phosphorylation of STAT3 protein (PMID 21940958)
- [imeglimin co-treated with Glucose] results in increased expression of STBD1 mRNA (PMID 34588186)
- [imeglimin co-treated with Glucose] results in increased expression of STC2 mRNA (PMID 34588186)
- Glucose results in increased acetylation of and results in decreased activity of STK11 protein (PMID 19765649)
- Resveratrol inhibits the reaction [Glucose results in increased acetylation of and results in decreased activity of STK11 protein] (PMID 19765649)
- [lard co-treated with Cholesterol, Dietary co-treated with Dietary Sucrose co-treated with Fructose co-treated with Glucose] results in decreased expression of STMND1 mRNA (PMID 37567420)
- [lard co-treated with Cholesterol, Dietary co-treated with Dietary Sucrose co-treated with Fructose co-treated with Glucose] results in increased expression of STRA6 mRNA (PMID 37567420)
- fucoxanthin inhibits the reaction [Glucose results in increased expression of STRIP2 mRNA] (PMID 33448797)
- [lard co-treated with Cholesterol, Dietary co-treated with Dietary Sucrose co-treated with Fructose co-treated with Glucose co-treated with Herbicides] results in increased expression of STUM mRNA (PMID 37567420)
- [lard co-treated with Cholesterol, Dietary co-treated with Dietary Sucrose co-treated with Fructose co-treated with Glucose co-treated with 2,4-Dichlorophenoxyacetic Acid] results in increased expression of STX19 mRNA (PMID 37567420)
- [lard co-treated with Cholesterol, Dietary co-treated with Dietary Sucrose co-treated with Fructose co-treated with Glucose] results in increased expression of SULT4A1 mRNA (PMID 37567420)
- fucoxanthin inhibits the reaction [Glucose results in decreased expression of SYN1 mRNA] (PMID 33448797)
- [lard co-treated with Cholesterol, Dietary co-treated with Dietary Sucrose co-treated with Fructose co-treated with Glucose co-treated with Herbicides] results in decreased expression of SYNDIG1 mRNA (PMID 37567420)
- fucoxanthin inhibits the reaction [Glucose results in decreased expression of SYNPO2L mRNA] (PMID 33448797)
- [imeglimin co-treated with Glucose] results in increased expression of TAC1 mRNA (PMID 34588186)
- [lard co-treated with Cholesterol, Dietary co-treated with Dietary Sucrose co-treated with Fructose co-treated with Glucose co-treated with Glyphosate] results in increased expression of TAP1 mRNA (PMID 37567420)
- Dichloroacetic Acid inhibits the reaction [Glucose results in increased expression of TBC1D9 mRNA] (PMID 39922521)
- Oxamic Acid inhibits the reaction [Glucose results in increased expression of TBC1D9 mRNA] (PMID 39922521)
- [lard co-treated with Cholesterol, Dietary co-treated with Dietary Sucrose co-treated with Fructose co-treated with Glucose co-treated with 2,4-Dichlorophenoxyacetic Acid] results in decreased expression of TBX15 mRNA (PMID 37567420)
- [lard co-treated with Cholesterol, Dietary co-treated with Dietary Sucrose co-treated with Fructose co-treated with Glucose co-treated with Glyphosate] results in increased expression of TBX4 mRNA (PMID 37567420)
- [lard co-treated with Cholesterol, Dietary co-treated with Dietary Sucrose co-treated with Fructose co-treated with Glucose] results in decreased expression of TC2N mRNA (PMID 37567420)
- [lard co-treated with Cholesterol, Dietary co-treated with Dietary Sucrose co-treated with Fructose co-treated with Glucose co-treated with 2,4-Dichlorophenoxyacetic Acid] results in decreased expression of TDRD9 mRNA (PMID 37567420)
- [lard co-treated with Cholesterol, Dietary co-treated with Dietary Sucrose co-treated with Fructose co-treated with Glucose co-treated with Glyphosate] results in increased expression of TESPA1 mRNA (PMID 37567420)
